Candidate Homo sapiens genes, from OCR of the figure and alias matching: TLR4, MYD88, NFKBIA, RELA, SYT1, GORASP1, WNK1, CD40, ARHGEF7, ASCC1, H3P40, NFKB1

Caption: Scheme summarizing that 1 attenuated LPS-induced inflammatory responses by suppressing TLR4-mediated ROS generation and NF-κB signaling pathway.
Paper: Chlojaponilactone B Attenuates Lipopolysaccharide-Induced Inflammatory Responses by Suppressing TLR4-Mediated ROS Generation and NF-κB Signaling Pathway. Shaoxia Ye, et al. Molecules. 2019 Oct;24(20):3731. PMC6832138, F7
Pathway figure: Scheme summarizing that 1 attenuated LPS-induced inflammatory responses by suppressing TLR4-mediated ROS generation and NFKB signaling pathway
